Curated chemical-gene interactions, Comparative Toxicogenomics Database
Organism: Danio rerio

Interactions in context:
- the compound inhibits the reaction [[6-fluorotestosterone co-treated with Norgestrel] binds to and results in increased activity of AR protein] (PMID 33049310)
- the compound binds to and results in increased activity of ESR1 protein (PMID 33049310)
- the compound binds to and results in increased activity of ESR2A protein (PMID 33049310)
- the compound binds to and results in increased activity of ESR2B protein (PMID 33049310)

Compound: phoxim (MeSH C003135)
